Disorders of dysregulated signal traffic through the RAS-MAPK pathway: phenotypic spectrum and molecular mechanisms
Disorders of dysregulated signal traffic through the RAS-MAPK pathway: phenotypic spectrum and molecular mechanisms. Marco Tartaglia, et al. Ann N Y Acad Sci. ;1214:99-121. PMC3010252, F1

The double ovals in dark grey and the light grey ovals represent generic dimerized cell-surface receptors binding to their ligand. Abbreviations: CFCS, cardio-facio-cutaneous syndrome; CS: Costello syndrome; LS, LEOPARD syndrome; NF1, neurofibromatosis type 1; NFLS, Neurofibromatosis type 1-like syndrome (also termed Legius syndrome); NFNS, Neurofibromatosis-Noonan syndrome; NS, Noonan syndrome; NS/LAH, Noonan-like syndrome with loose anagen hair; WS, Watson syndrome.

Text mining of the figure suggests these Homo sapiens genes: HRAS, CS, KRAS, SOS1, GRB2, NF1, RAF1, BRAF, SPRED1, SHOC2
